Relations of Homo sapiens ITGB3 in Comparative Toxicogenomics Database, through Pathway Commons
Pathway Commons computed the links between genes from records about chemicals. Many just mean that two genes share a chemical or a treatment in the cited papers.

ITGB3 catalyses a step that precedes the step catalysed by SLC18A1 [PMID 8245983, 16724005, 17203304]; SLC18A2 [PMID 15475732, 16724005, 17203304]; SLC22A3 [PMID 16724005, 17203304, 20858707]; SLC29A4 [PMID 16724005, 17203304, 20858707]; SLC6A3 [PMID 16724005, 17203304, 17250655]; SLC6A4 [PMID 15972295, 16476009, 16724005, 17203304, 20452607, 24841869 and 2 more]; STXBP3 [PMID 16724005, 17203304, 18556422].
ITGB3 changes the state of AKT1 [PMID 21332719]; BID [PMID 11076827, 16724005, 17203304]; CXCL8 [PMID 15802305, 16724005, 17203304]; F2 [PMID 16675000]; HTR1A [PMID 16724005, 17203304, 30102254]; HTR1B [PMID 16724005, 17203304, 20204739, 30102254]; HTR1E [PMID 16724005, 17203304, 30102254]; HTR1F [PMID 16724005, 17203304, 30102254]; HTR2A [PMID 16314884, 16724005, 17203304]; HTR2B [PMID 9857084, 16724005, 17203304, 27449567]; HTR3A [PMID 16724005, 17203304, 17360702]; HTR3B [PMID 16724005, 17203304, 17360702]; HTR7 [PMID 16724005, 17203304]; IL12B [PMID 15802305, 16724005, 17203304]; IL1B [PMID 15802305, 16724005, 17203304]; IL6 [PMID 15802305, 16724005, 17203304]; MAPK1 [PMID 1330321, 3287375, 7898932, 7992057, 8223433, 8226933 and 100 more]; MAPK3 [PMID 1330321, 3287375, 7898932, 7992057, 8223433, 8226933 and 100 more]; NCOR1 [PMID 22227104]; NCOR2 [PMID 22227104]; PTK2 [PMID 7510708, 7527052, 8634433, 9182576, 10196194, 10807867 and 10 more]; SLC18A2 [PMID 7912402, 16724005, 17203304]; SLC6A4 [PMID 16272152, 16724005, 17203304, 20204739]; THRB [PMID 22227104]; TNF [PMID 15802305, 16724005, 17203304].
ITGB3 changes the state of TP53 [PMID 16790523].
ITGB3 controls expression of ITGAV.
ITGB3 controls production of serotonin [PMID 16724005, 17203304].
ITGB3 has its expression controlled by CDKN1A; CHRNA7 [PMID 21385097]; CYBA [PMID 20523355]; FGF2; TGFB1 [PMID 30165855]; THPO; TNF; TNFSF11.
ITGB3 has its state changed by CXCL8 [PMID 20876236, 28238931]; FGF2 [PMID 12750158, 16418218]; HSPA1A [PMID 20876236, 31730894]; IGF1; PTGS2 [PMID 15213856].
ITGB3 is affected by 17alpha-ethynylestradiol [PMID 17555576, 26865667]; 17beta-estradiol [PMID 17404688, 20226447, 20660070, 30165855]; 2,3,7,8-tetrachlorodibenzodioxine [PMID 11007951, 27913140, 34747641]; 2-(2-amino-3-methoxyphenyl)chromen-4-one [PMID 21332719]; 3-Nitrobenzanthrone [PMID 34036453]; ADP; Arg-Gly-Asp [PMID 15213856, 16790523]; Arsenic Trioxide [PMID 16360329]; BKM120 [PMID 36139627]; Glucose [PMID 18413191, 31655124]; LY294002 [PMID 15213856, 16465378]; N(alpha)-methyl-L-tryptophan [PMID 31054353]; N-acetyl-L-cysteine [PMID 20523355]; Nicotine [PMID 21385097]; Resveratrol [PMID 21467134, 26482867]; Rosiglitazone [PMID 19556978]; Tellimagrandin I [PMID 14757314]; Trolox [PMID 20523355]; U0126 [PMID 20523355]; acetylsalicylic acid [PMID 15381054, 18413191]; acrolein [PMID 24812010]; anthra[1,9-cd]pyrazol-6(2H)-one [PMID 20523355]; apocynin [PMID 20523355]; arachidonic acid [PMID 18413191, 23249183]; atrazine [PMID 22378314, 36841081].
ITGB3 is affected by benzene-1,2,4-triol [PMID 17572062]; benzo[a]pyrene [PMID 20876236, 27901495]; beryllium sulfate [PMID 16314022]; bis(2-ethylhexyl) phthalate [PMID 31163220]; bisphenol A [PMID 21285323, 25181051, 27685785, 29275510, 30816183, 30951980 and 2 more]; butyric acid [PMID 34581912]; cangrelor [PMID 18404433]; cannabidiol [PMID 31250491]; cannabinoid [PMID 31250491]; cisplatin [PMID 27392435, 30871063]; clomiphene [PMID 15749485, 26603317]; cobalt dichloride [PMID 19320972]; cycloheximide [PMID 11007951]; diallyl trisulfide [PMID 28741790]; dibenziodolium [PMID 20523355]; dibutyl phthalate [PMID 34902519]; diclofenac [PMID 19691487]; dimethylarsinous acid [PMID 16507463, 23876855]; doxorubicin [PMID 37062353]; ethyl methanesulfonate [PMID 23649840]; geldanamycin [PMID 26705709]; genistein [PMID 23019147, 26865667]; lead(0) [PMID 19921347]; leuprolide [PMID 17143537]; lipopolysaccharide [PMID 35953652].
ITGB3 is affected by mancozeb [PMID 33396126]; manganese(II) chloride [PMID 15213856]; methyl methanesulfonate [PMID 23649840]; methylarsonous acid [PMID 16507463, 24625837]; methyllycaconitine [PMID 21385097]; midostaurin [PMID 19573588]; nickel atom [PMID 24768652, 25583101]; nickel sulfate [PMID 16780908]; niclosamide [PMID 26792726]; nitric oxide [PMID 21332719]; nitroprusside; paracetamol [PMID 29067470]; phorbol 13-acetate 12-myristate [PMID 10910098, 14757314, 14769215, 20523355]; potassium chromate [PMID 22714537]; progesterone [PMID 16403803, 17404688, 20226447, 20660070]; quercetin [PMID 20523355, 23249183]; quinoline; sevoflurane [PMID 35953652]; silicon dioxide [PMID 25895662]; sodium arsenite [PMID 16507463]; sotorasib [PMID 36139627]; sulindac [PMID 15190207]; trametinib [PMID 36139627]; triadimefon [PMID 26238599]; trichostatin A [PMID 23463510, 26238599].
ITGB3 is affected by triclosan [PMID 30510588]; valproic acid [PMID 26238599]; vorinostat [PMID 26238599]; wortmannin [PMID 15213856].
ITGB3 is in a complex with ITGA2B [PMID 8132607, 8663236, 9030514, 9169439, 10429193, 10684262 and 5 more]; ITGA5 [PMID 8387021]; ITGAV [PMID 2478219, 7532190, 7691831, 8798654, 9256478, 10037797 and 17 more]; VTN [PMID 10835423].